Relations of Homo sapiens IGF2 in Comparative Toxicogenomics Database, through Pathway Commons
This database curates links between chemicals and genes. Its gene-to-gene pairs are inferred by rule, often only because both genes are linked to the same chemical, so the cited papers may not show a direct effect.

IGF2 catalyses a step that follows the step catalysed by ALPP [PMID 1495895, 24055520]; CGB3 [PMID 19541795, 20667998, 21427060, 24055520]; CGB5 [PMID 19541795, 20667998, 21427060, 24055520]; CGB8 [PMID 19541795, 20667998, 21427060, 24055520]; CRH [PMID 2831029, 8888355, 20570051, 23507702]; CYP11B1 [PMID 16054388, 19900470, 22172629, 23507702]; CYP17A1 [PMID 21427057, 24055520]; CYP19A1 [PMID 12568797, 16030167, 16054388, 24055520]; CYP3A7 [PMID 15985487, 24055520]; FSHB [PMID 15070871, 24055520]; HSD11B1 [PMID 15877012, 16054388, 16751407, 22178014, 23264615, 23507702 and 1 more]; HSD17B1 [PMID 16054388, 24055520]; HSD17B2 [PMID 16054388, 18855374, 24055520]; HSD17B4 [PMID 16054388, 24055520]; HSD17B7 [PMID 16054388, 24055520]; IL1B [PMID 12548226, 23507702]; IL6 [PMID 24055520]; NR3C1 [PMID 17716631, 23507702]; NR3C2 [PMID 16566900, 23507702]; OXT [PMID 16554389, 23507702]; POMC [PMID 2831029, 9881897, 16551645, 21332028, 21396343, 21466837 and 1 more]; SHBG [PMID 16926255, 24055520]; STS [PMID 16054388, 24055520]; TBX19 [PMID 16390921, 23507702]; TNF [PMID 16030167, 24055520].
IGF2 catalyses a step that precedes the step catalysed by ABCB1 [PMID 15290871, 24055520]; ABCC3 [PMID 24055520, 35066093]; AKR1C3 [PMID 19010312, 20036328, 24055520]; CGB3 [PMID 22429990, 24055520]; CGB5 [PMID 22429990, 24055520]; CGB8 [PMID 22429990, 24055520]; COMT [PMID 22285433, 24055520]; CYP19A1 [PMID 9435150, 16024248, 16030167, 16054388, 16569475, 21259292 and 3 more]; CYP1A1 [PMID 10910964, 11186135, 15142886, 15377160, 15507517, 15805301 and 4 more]; CYP1A2 [PMID 10910964, 15961252, 16790556, 24055520]; CYP1B1 [PMID 10910964, 11074351, 15142886, 15285606, 15377160, 15507517 and 6 more]; CYP2C19 [PMID 9714305, 24055520]; CYP3A4 [PMID 2271712, 9047321, 9714305, 16790556, 24055520]; DHRS11 [PMID 24055520, 30926317]; FLG [PMID 24055520, 30245359]; FSHB [PMID 15781295, 17028438, 18401014, 18535249, 18635743, 21734263 and 6 more]; HADH [PMID 10600649, 24055520]; HSD17B1 [PMID 16054388, 18855374, 24055520]; HSD17B12 [PMID 16166196, 17280614, 17641292, 24055520]; HSD17B2 [PMID 16054388, 24055520]; HSD17B4 [PMID 16054388, 24055520]; HSD17B7 [PMID 16054388, 24055520]; PAEP [PMID 17649829, 24055520]; SULT1A1 [PMID 11181495, 16517757, 17433394, 24055520]; SULT1A3 [PMID 11181495, 24055520].
IGF2 catalyses a step that precedes the step catalysed by SULT1E1 [PMID 11301044, 18161906, 19646966, 23959441, 24055520]; TGFB1 [PMID 18635743, 24055520]; UGT1A1 [PMID 15117964, 15472229, 15593333, 15769885, 16051636, 17898154 and 6 more]; UGT1A10 [PMID 15117964, 15472229, 24055520]; UGT1A3 [PMID 15117964, 15472229, 24055520, 30776358]; UGT1A7 [PMID 15117964, 15502008, 24055520]; UGT1A8 [PMID 15117964, 15472229, 17898154, 24055520]; UGT1A9 [PMID 15472229, 24055520]; UGT2B7 [PMID 15472229, 16051636, 17898154, 24055520].
IGF2 changes the state of ACYP1 [PMID 24055520, 27156127]; ADORA1 [PMID 19698761, 24055520]; AGR2 [PMID 20531310, 24055520]; AGT [PMID 19698761, 24055520]; AHR [PMID 15026081, 16489025, 16675542, 20436506, 20631324, 22071320 and 3 more]; AICDA [PMID 19139166, 24055520]; AKT1 [PMID 19435893, 21664031, 24055520]; APP [PMID 12182891, 24055520]; AR [PMID 12676605, 14565775, 14751673, 15597887, 15994348, 24055520 and 7 more]; ARF6 [PMID 24055520, 27156127]; ARNT [PMID 16675542, 22071320, 22235307, 24055520, 24299737]; ATP4A [PMID 24055520, 27156127]; BECN1 [PMID 21034808, 24055520]; BID [PMID 12574206, 16413991, 19095654, 24055520, 31278978]; BLOC1S1 [PMID 24055520, 29389661, 32088792]; BRCA1 [PMID 16417649, 16489025, 20631324, 24055520]; BRD8 [PMID 24055520, 29389661, 32088792]; BTRC [PMID 24055520, 26990689]; C2CD3 [PMID 24055520, 27156127]; CACNA1E [PMID 23197648, 24055520]; CACNB3 [PMID 23197648, 24055520]; CAD [PMID 16675542, 24055520]; CAPN1 [PMID 24055520, 24440569]; CARM1 [PMID 20360387, 24055520]; CASP3 [PMID 15615701, 19095654, 19347870, 21732360, 24055520, 24954032 and 2 more].
IGF2 changes the state of CASP9 [PMID 24055520, 33484789]; CATSPERE [PMID 24055520, 27156127]; CBX3 [PMID 24055520, 27156127]; CCDC158 [PMID 24055520, 27156127]; CCDC47 [PMID 24055520, 27156127]; CCL2 [PMID 10614622, 24055520]; CCN5 [PMID 24055520, 29389661]; CCND1 [PMID 9705214, 19838210, 24055520]; CCNE1 [PMID 23624423, 24055520]; CCNG2 [PMID 22596188, 24055520]; CD58 [PMID 24055520, 27156127]; CDC14A [PMID 24055520, 27156127]; CDK2 [PMID 9705214, 24055520]; CDK4 [PMID 9705214, 24055520]; CDKN1A [PMID 9705214, 20696891, 23684557, 24055520]; CEBPB [PMID 17395694, 24055520]; CHD9 [PMID 24055520, 29389661]; CHRNA3 [PMID 11711029, 24055520]; CHRNA4 [PMID 11517245, 24055520]; CHRNB2 [PMID 11517245, 24055520]; CHRNB4 [PMID 11711029, 24055520]; CNOT1 [PMID 24055520, 29389661]; COG3 [PMID 24055520, 27156127]; COMT [PMID 24055520, 30684530]; CREBBP [PMID 16417649, 17872375, 19620290, 19698761, 24055520, 24771768 and 5 more].
IGF2 changes the state of CTNNB1 [PMID 24055520, 26990689, 27156127]; CTSD [PMID 2278856, 7498097, 7909315, 8384872, 8385571, 16393696 and 4 more]; CXCL12 [PMID 20549624, 24055520]; CXCL8 [PMID 16517565, 19401270, 24055520]; CYC1 [PMID 24055520, 27156127]; CYP19A1 [PMID 16039845, 24055520]; CYP1A1 [PMID 15026081, 15837795, 15964790, 16675542, 22235307, 24055520 and 2 more]; CYP1A2 [PMID 24055520, 27966929]; CYP1B1 [PMID 19563207, 22071320, 24055520, 24299737, 27966929]; CYP2A6 [PMID 17646279, 24055520]; CYP2C9 [PMID 21768169, 24055520]; CYP3A4 [PMID 9047321, 24055520, 27966929]; DEK [PMID 23071688, 24055520]; DHRS9 [PMID 20404318, 24055520]; DHX30 [PMID 24055520, 29389661]; DNAJA3 [PMID 24055520, 27156127]; DNAJB11 [PMID 24055520, 27156127]; DNMT1 [PMID 20631324, 24055520, 32986415]; DNMT3B [PMID 24055520, 30684530]; DYSF [PMID 24055520, 27156127]; E2F1 [PMID 24055520, 28880708]; EDN1 [PMID 21795739, 24055520]; EFHD2 [PMID 24055520, 27156127]; EFR3A [PMID 24055520, 27156127]; EGFR [PMID 24055520, 31468104].
IGF2 changes the state of EIF2S1 [PMID 24055520, 27156127]; ENAH [PMID 24055520, 27156127]; EP300 [PMID 16489025, 23665804, 24055520, 24771768, 25088689, 25725483 and 4 more]; ESR1 [PMID 8858116, 9048584, 9168004, 9391166, 9439733, 9460653 and 202 more]; ESR2 [PMID 8650195, 9492041, 10619402, 10964929, 11014220, 11258963 and 61 more]; ESRRG [PMID 22935422, 24055520]; EZH2 [PMID 24055520, 25088689]; FAS [PMID 19139166, 24055520]; FHL2 [PMID 15666801, 24055520]; FLNC [PMID 24055520, 27156127]; FLT1 [PMID 19828145, 24055520]; FOS [PMID 17157789, 24055520]; FOXM1 [PMID 20208560, 24055520]; FOXO1 [PMID 21768169, 24055520]; G6PC1 [PMID 21768169, 24055520]; GH1 [PMID 15772906, 24055520]; GIPC1 [PMID 24055520, 27156127]; GLUD1 [PMID 24055520, 27156127]; GNA12 [PMID 24055520, 27156127]; GNAQ [PMID 23665804, 24055520, 27156127, 29389661, 32088792]; GNB3 [PMID 24055520, 27156127]; GNRH1 [PMID 10566683, 24055520]; GPC4 [PMID 24055520, 27156127]; GPER1 [PMID 17088055, 21300668, 24055520, 25616260, 28858478, 29790728]; GPS2 [PMID 19858209, 24055520].
IGF2 changes the state of GREB1 [PMID 20068169, 20846786, 23019147, 23583297, 24055520, 24299737 and 2 more]; GSK3B [PMID 24055520, 26990689]; GSN [PMID 24055520, 29389661]; H1-3 [PMID 24055520, 27156127]; H19 [PMID 17962382, 24055520]; HDAC1 [PMID 16489025, 24055520, 30684530]; HELZ2 [PMID 24055520, 29389661, 32088792]; HNF4A [PMID 21768169, 24055520]; HOXA10 [PMID 15236964, 15890768, 24055520]; HOXB9 [PMID 24055520, 27182052]; HOXC6 [PMID 24055520, 25725483]; HR [PMID 24055520, 29389661]; HSD11B1 [PMID 24055520, 25526675]; HSD17B10 [PMID 24055520, 27156127]; HSD17B2 [PMID 21972996, 24055520]; HSDL2 [PMID 24055520, 25526675]; HSF2 [PMID 17395694, 24055520]; HSPA7 [PMID 24055520, 27156127]; HSPB1 [PMID 11174852, 19698761, 24055520]; HSPB8 [PMID 22071320, 24055520, 31614463]; HSPH1 [PMID 24055520, 31614463]; HTR1A [PMID 21990073, 24055520]; IDH3A [PMID 24055520, 27156127]; IGF1 [PMID 15809018, 17872375, 19920132, 24055520]; IGF1R [PMID 1697749, 3011795, 3015966, 7493944, 16024245, 19815064 and 3 more].
IGF2 changes the state of IGFBP1 [PMID 20085912, 24055520]; IGFBP2 [PMID 15809018, 24055520]; IGFBP3 [PMID 15809018, 24055520]; IL11 [PMID 20074812, 24055520]; IL12A [PMID 20130130, 24055520]; IL12B [PMID 20130130, 24055520]; IL1B [PMID 16934544, 24055520]; IL1RN [PMID 16934544, 24055520]; IL6 [PMID 12538720, 15528032, 15983630, 17266178, 17532054, 19401270 and 4 more]; ILK [PMID 24055520, 29389661, 32088792]; INF2 [PMID 24055520, 27156127]; INHBA [PMID 17636213, 24055520]; IRS1 [PMID 7876259, 8530377, 9003010, 9553137, 9832424, 9852124 and 7 more]; ITGB3BP [PMID 24055520, 29389661]; JMJD1C [PMID 24055520, 29389661]; JPT2 [PMID 24055520, 27156127]; JUN [PMID 17088408, 17395694, 24055520]; JUND [PMID 23019147, 24055520]; KARS1 [PMID 24055520, 27156127]; KAT2B [PMID 24055520, 24771768]; KAT5 [PMID 24055520, 29389661, 32088792]; KHDRBS2 [PMID 24055520, 27156127]; KLK3 [PMID 15950459, 24055520]; KLRC1 [PMID 17962382, 24055520]; KLRC3 [PMID 17395694, 24055520].
IGF2 changes the state of KMT2B [PMID 24055520, 29389661]; KMT2C [PMID 24055520, 25088689, 25725483, 27182052]; KMT2D [PMID 24055520, 25088689, 32088792]; KRT19 [PMID 20160136, 24055520]; KRT28 [PMID 24055520, 27156127]; KRT33B [PMID 24055520, 27156127]; L1CAM-AS1 [PMID 24055520, 27156127]; LCN2 [PMID 19698761, 24055520]; LCOR [PMID 23665804, 24055520, 29389661, 32088792]; LHB [PMID 909588, 3299987, 16614383, 17629525, 24055520]; LHX4 [PMID 24055520, 31614463]; LLGL2 [PMID 17962382, 24055520]; LMNB2 [PMID 24055520, 27156127]; LRRFIP1 [PMID 24055520, 27156127]; MAGOH [PMID 24055520, 27156127]; MAP4K3 [PMID 23019147, 24055520]; MBD2 [PMID 20631324, 24055520, 30684530]; MED1 [PMID 15650019, 24055520, 29389661, 32088792]; MED25 [PMID 24055520, 27273787]; MEN1 [PMID 24055520, 29389661]; MGMT [PMID 24055520, 29389661]; MIR34B [PMID 22113133, 24055520]; MMP1 [PMID 17157789, 24055520]; MMP2 [PMID 24055520, 36142876]; MMP3 [PMID 16009159, 24055520].
IGF2 changes the state of MMP7 [PMID 16009159, 24055520]; MMP9 [PMID 20951759, 24055520]; MT-ATP6 [PMID 21034808, 24055520]; MTA1 [PMID 24055520, 29389661]; MYC [PMID 17157789, 19698761, 23071688, 24055520]; MYH10 [PMID 16901965, 24055520]; N4BP3 [PMID 24055520, 27156127]; NCOA1 [PMID 10964929, 15236964, 15650019, 16489025, 16819505, 17135255 and 12 more]; NCOA2 [PMID 10964929, 15084758, 17395694, 17872375, 19838210, 20404318 and 7 more]; NCOA3 [PMID 17157789, 17395694, 17872375, 17910454, 18997820, 19620290 and 10 more]; NCOA6 [PMID 23665804, 24055520, 29389661, 32088792]; NCOR1 [PMID 17157789, 17872375, 19698761, 19858209, 20696891, 24055520 and 3 more]; NCOR2 [PMID 19698761, 24055520]; NDUFS3 [PMID 24055520, 27156127]; NELFB [PMID 23665804, 24055520, 29389661, 32088792]; NEMF [PMID 24055520, 27156127]; NFKB1 [PMID 10614622, 24055520]; NFKBIB [PMID 24055520, 29389661, 32088792]; NKD1 [PMID 17962382, 24055520]; NMNAT1 [PMID 24055520, 24771768]; NOTCH1 [PMID 19838210, 24055520]; NR0B1 [PMID 24055520, 29389661, 32088792]; NR0B2 [PMID 24055520, 29389661, 32088792]; NR1I2 [PMID 15650019, 16054614, 21291553, 22223399, 24055520, 33049310]; NR1I3 [PMID 21768169, 24055520].
IGF2 changes the state of NR3C1 [PMID 23183181, 24055520]; NRBF2 [PMID 24055520, 29389661]; NRIP1 [PMID 22071320, 23383871, 23665804, 24055520, 29389661, 32088792]; NSD1 [PMID 24055520, 29389661, 32088792]; NTPCR [PMID 24055520, 27156127]; P2RX4 [PMID 24055520, 27156127]; PABPN1 [PMID 24055520, 27156127]; PAK6 [PMID 24055520, 29389661, 32088792]; PAPSS1 [PMID 24055520, 27156127]; PARP1 [PMID 21732360, 21990073, 24055520]; PCK1 [PMID 21768169, 24055520]; PDGFA [PMID 15866426, 24055520]; PDGFB [PMID 15866426, 24055520]; PDK3 [PMID 24055520, 27156127]; PELP1 [PMID 23665804, 24055520, 29389661, 32088792]; PGAM4 [PMID 24055520, 27156127]; PGR [PMID 7414049, 8812239, 24055520, 25752796]; PHB2 [PMID 18997820, 24055520]; PIAS1 [PMID 15666801, 24055520]; PLAT [PMID 3119194, 24055520]; PLEKHG3 [PMID 24055520, 27156127]; PNRC1 [PMID 24055520, 29389661, 32088792]; PNRC2 [PMID 23665804, 24055520]; POLR2A [PMID 24055520, 25725483, 27182052]; POU5F1 [PMID 22132214, 24055520, 27551335].
IGF2 changes the state of PPARA [PMID 24055520, 29134746]; PPARGC1A [PMID 24055520, 29389661, 32088792]; PPARGC1B [PMID 24055520, 29389661]; PPRC1 [PMID 23665804, 24055520, 29389661, 32088792]; PRAME [PMID 23665804, 24055520, 29389661, 32088792]; PRKCE [PMID 24055520, 31614463]; PRL [PMID 3141044, 9112368, 10652244, 12030773, 15811834, 15950373 and 12 more]; PROX1 [PMID 24055520, 29389661, 32088792]; PSME3 [PMID 24055520, 27156127]; PTGS2 [PMID 17872375, 24055520]; PTHLH [PMID 9790998, 24055520]; PTK2 [PMID 9860891, 11335189, 11583108, 11875334, 12387416, 12402979 and 52 more]; PUF60 [PMID 24055520, 27156127]; RABEP1 [PMID 24055520, 27156127]; RB1 [PMID 24055520, 28880708]; RBBP7 [PMID 24055520, 27156127]; RBL2 [PMID 24055520, 29389661]; RCOR1 [PMID 24055520, 24771768]; RELA [PMID 10614622, 24055520, 24771768]; RFFL [PMID 24055520, 27156127]; RORA [PMID 21359227, 24055520]; SCAND1 [PMID 24055520, 32088792]; SEMG1 [PMID 24055520, 27156127]; SERPINB9 [PMID 14617632, 24055520]; SF1 [PMID 24055520, 27156127].
IGF2 changes the state of SHBG [PMID 15081833, 15556074, 24055520, 25349334]; SHC1 [PMID 7493944, 8033892, 9852124, 16024245, 23094148, 24055520]; SIN3A [PMID 19620290, 24055520]; SIRT1 [PMID 24055520, 24771768]; SIRT2 [PMID 24055520, 24771768]; SLC25A1 [PMID 24055520, 27156127]; SLC30A9 [PMID 23665804, 24055520, 29389661]; SMC4 [PMID 24055520, 27156127]; SMPDL3B [PMID 24055520, 27156127]; SMYD1 [PMID 24055520, 27156127]; SNRPF [PMID 24055520, 27156127]; SOCS3 [PMID 16055089, 24055520]; SORBS1 [PMID 24055520, 27156127]; SP1 [PMID 16675542, 17088408, 23733894, 24055520]; SPAG1 [PMID 24055520, 27156127]; SPATA13 [PMID 17962382, 24055520]; SPTB [PMID 24055520, 27156127]; SRA1 [PMID 24055520, 34499926]; SRC [PMID 24055520, 31468104]; SRPRB [PMID 24055520, 27156127]; STUB1 [PMID 16037132, 24055520]; SULT1E1 [PMID 23959441, 24055520]; TFF1 [PMID 8168101, 14617632, 16972788, 17157789, 17872378, 19698761 and 10 more]; TFF2 [PMID 20696891, 24055520]; TGFB1 [PMID 16403803, 24055520].
IGF2 changes the state of TGFB1I1 [PMID 24055520, 29389661]; THEM6 [PMID 24055520, 27156127]; THRAP3 [PMID 24055520, 27156127]; THRB [PMID 24055520, 33049310]; TMEM121B [PMID 17962382, 20404318, 24055520]; TMEM205 [PMID 24055520, 27156127]; TNF [PMID 15866426, 24055520, 32328699]; TOMM70 [PMID 24055520, 27156127]; TP53 [PMID 22113133, 24055520]; TRAF6 [PMID 24055520, 29625166]; TRERF1 [PMID 24055520, 29389661]; TRIM2 [PMID 24055520, 27156127]; TRIM24 [PMID 24055520, 32088792]; TRIP4 [PMID 24055520, 32088792]; TRRAP [PMID 23665804, 24055520, 32088792]; TSC22D3 [PMID 23183181, 24055520]; TSFM [PMID 24055520, 27156127]; TSKU [PMID 22071320, 24055520]; TTF1 [PMID 19698761, 24055520]; TUBB2A [PMID 24055520, 27156127]; TXNRD1 [PMID 23665804, 24055520, 29389661, 32088792]; UBE2I [PMID 15666801, 24055520]; UBE3A [PMID 23665804, 24055520, 29389661]; VDR [PMID 17088408, 24055520]; VEGFA [PMID 17289903, 18252963, 19828145, 24055520, 30851587].
IGF2 changes the state of VIM [PMID 24055520, 27156127]; WIPI1 [PMID 24055520, 29389661, 32088792]; WWC1 [PMID 24055520, 31614463]; XBP1 [PMID 20068169, 24055520, 25721606]; ZNHIT3 [PMID 24055520, 29389661, 32088792].
IGF2 controls consumption of androgen [PMID 24055520]; estrone [PMID 24055520].
IGF2 controls expression of IGF1R [PMID 21664031]; IGF2R [PMID 21664031]; INSR [PMID 21664031]; NFATC4; NPPA; NPPB; PPP3CA; STS.
IGF2 controls production of 17beta-estradiol [PMID 24055520]; estrone [PMID 24055520].
IGF2 has its expression controlled by HIF1A [PMID 25100165]; INS [PMID 28628672]; TGFB1 [PMID 30165855].
IGF2 has its state changed by ABCG2 [PMID 9648927, 37660740]; ADIPOQ [PMID 16037384, 19081562]; AKR1C3 [PMID 16037384, 19010312, 20036328]; ALDH1A1 [PMID 16680587, 27793605]; ALDH1A2 [PMID 10862743, 12547725, 16166285, 16368932, 16680587, 16818722 and 4 more]; ALDH1A3 [PMID 16207763, 16680587, 16836633, 17473173, 17526768, 18831967 and 1 more]; BMP15 [PMID 16037384, 22366471]; BMP2 [PMID 16037384, 23313114]; CA1 [PMID 9648927, 23720494]; CGA [PMID 16037384, 19501113, 20378682, 22451503]; CGB3 [PMID 8263139, 16037384, 18191855, 19368227, 20130263, 22429990 and 2 more]; CGB5 [PMID 8263139, 16037384, 18191855, 19368227, 20130263, 22429990 and 2 more]; CGB8 [PMID 8263139, 16037384, 18191855, 19368227, 20130263, 22429990 and 2 more]; COMT [PMID 15288375, 16037384]; CYP19A1 [PMID 9435150, 16024248, 16030167, 16037384, 16054388, 16569475 and 4 more]; CYP1A1 [PMID 16037384, 31374317]; CYP26A1 [PMID 16680587, 18059332]; CYP26B1 [PMID 16680587, 29379198]; CYP2C19 [PMID 9714305, 16037384]; EGF [PMID 1502195, 9648927]; ESR1 [PMID 9648927, 16037384, 16061840, 31689473]; ESRRA [PMID 16037384, 20351196]; FGF8 [PMID 16037384]; FGF9 [PMID 16037384, 22798350]; FSHB [PMID 8263139, 16037384, 17028438, 18535249, 19081562, 19501113 and 12 more].
IGF2 has its state changed by GCLC [PMID 9648927]; GDF9 [PMID 16037384, 22366471]; HCAR2 [PMID 16386710, 16680587]; HCAR3 [PMID 16386710, 16680587]; HMOX1 [PMID 16680587, 21660147]; HSD17B1 [PMID 16037384, 16054388, 18855374]; HSD17B12 [PMID 16037384, 16166196, 17280614, 17641292]; HSD17B2 [PMID 16037384, 16054388]; HSD17B4 [PMID 16037384, 16054388]; HSD17B7 [PMID 16037384, 16054388]; HSPA1B [PMID 9648927, 16513158]; IFNA1 [PMID 9648927, 16005709]; IFNA13 [PMID 9648927, 16005709]; IFNG [PMID 9648927, 19306086]; IGF1 [PMID 16037384, 17656051, 19081562, 21239528, 21315524, 22798350 and 2 more]; IL1A [PMID 1502195, 9278552, 9648927]; IL1B [PMID 1502195, 9648927]; IL6 [PMID 9648927, 16513158, 20471814, 21333594]; LEP [PMID 9648927, 10965932]; LHB [PMID 8263139, 16037384, 19394185, 23433069]; MCOLN1 [PMID 9648927, 20864526]; MIR182 [PMID 9648927, 22045813]; MIR183 [PMID 9648927, 22045813]; MIR96 [PMID 9648927, 22045813]; MT1A [PMID 9648927, 22995156].
IGF2 has its state changed by MT2A [PMID 9648927, 20303360, 21328412]; NAMPT [PMID 16037384, 23315983]; NBDY [PMID 9648927, 23720494]; NGB [PMID 9648927, 19154338]; PPARG [PMID 16680587]; PPCDC [PMID 9648927, 23720494]; PRL [PMID 2943108, 12650681, 16037384]; PSEN1 [PMID 9648927, 21239495]; PTGDS [PMID 16386710, 16680587]; PTGS1 [PMID 16386710, 16680587]; RDH10 [PMID 16680587, 16982809]; SDR16C5 [PMID 16680587, 27793605]; SLC11A2 [PMID 9648927, 12388109, 19306086, 22562489, 28904291]; SLC30A1 [PMID 9648927, 18615482]; SLC30A2 [PMID 9648927, 17065149, 17126599, 17349999, 19494234, 19496757]; SLC30A3 [PMID 9648927, 17349999]; SLC30A5 [PMID 9648927, 17234632]; SLC30A8 [PMID 9648927, 16984975]; SLC39A1 [PMID 9648927, 11301334, 12888280, 14525987, 15322118, 17126599 and 1 more]; SLC39A14 [PMID 9648927, 28904291]; SLC39A4 [PMID 9648927, 12801924, 14709598, 15322118, 17126599, 17202136]; SLC39A6 [PMID 9648927, 12839489, 17126599, 18272141]; SLC39A8 [PMID 9648927, 18390834, 22345571, 26102734, 34822840]; SLC47A1 [PMID 9648927, 27871888]; SLC47A2 [PMID 9648927, 27871888].
IGF2 has its state changed by SULT1E1 [PMID 16037384]; TGFB1 [PMID 16037384, 18635743]; TNF [PMID 7532385, 9648927, 16030167, 16037384, 16513158, 19306086 and 1 more]; TRPM7 [PMID 9648927, 30770447, 32080757]; TRPV5 [PMID 9648927, 23968883]; TRPV6 [PMID 9648927, 21146870, 23968883].
IGF2 is affected by (-)-epigallocatechin 3-gallate [PMID 20346928]; 17alpha-ethynylestradiol [PMID 15817916]; 17beta-estradiol [PMID 16037384, 18191855, 19619570, 30165855, 32145629]; 2,3,7,8-tetrachlorodibenzodioxine [PMID 14960483, 15056799, 17407073, 19619570, 21777668, 26455773 and 4 more]; 3-isobutyl-1-methyl-7H-xanthine [PMID 28628672]; 4,4'-sulfonyldiphenol [PMID 28628672]; 5-aza-2'-deoxycytidine [PMID 19559774]; Arsenic Trioxide [PMID 25258189, 27430728]; Dasatinib [PMID 20579391]; Gold [PMID 9648927]; LY294002 [PMID 24055520]; N-benzyloxycarbonyl-L-leucyl-L-leucyl-L-leucinal [PMID 24055520]; Resveratrol [PMID 16037384, 16393696]; SB 203580 [PMID 24055520]; Zinc deficiency [PMID 9648927]; acetylsalicylic acid [PMID 9399670]; adenosine [PMID 34070360]; aflatoxin B1 [PMID 20036727, 30157460]; aldehyde [PMID 25014914]; all-trans-4-oxoretinoic acid [PMID 15982314]; all-trans-retinoic acid [PMID 15982314, 16680587, 23724009]; aluminium sulfate (anhydrous) [PMID 7685579]; aluminium trifluoride [PMID 11996908]; benzimidazoles [PMID 24055520]; benzo[a]pyrene [PMID 17690111, 21839799, 22228805, 22316170, 22342234, 26238291 and 1 more].
IGF2 is affected by benzo[a]pyrene diol epoxide I [PMID 20382639]; benzo[b]fluoranthene [PMID 17690111]; benzylpenicillin [PMID 24737281]; bisphenol A [PMID 20505776, 23653003, 25181051, 27685785, 28628672, 29513082 and 5 more]; bortezomib [PMID 24055520]; butanal [PMID 26079696]; cadmium atom [PMID 9648927, 31082426, 35301059]; cisplatin [PMID 27392435, 30871063]; cobalt dichloride [PMID 25100165]; copper(II) oxide [PMID 22077320]; crocidolite asbestos [PMID 24160326]; curcumin [PMID 26409325, 27430728]; dantrolene [PMID 16485066]; dexamethasone [PMID 28628672]; dibenz[a,h]anthracene [PMID 17690111]; dicrotophos [PMID 28302478]; dioxygen [PMID 20862257]; doxorubicin [PMID 29803840]; ethylene glycol bis(2-aminoethyl)tetraacetic acid [PMID 16485066]; ethylparaben [PMID 37690743]; folic acid [PMID 19924280]; fonofos [PMID 22847954]; fulvestrant [PMID 31601247, 32415908]; hexadecanoic acid [PMID 17658692]; indometacin [PMID 28628672].
IGF2 is affected by iron dichloride [PMID 35984750]; lead diacetate [PMID 25596546]; lead(0) [PMID 26115033]; manganese(II) chloride [PMID 27913844]; nickel atom [PMID 16485066]; nifedipine [PMID 16485066]; ochratoxin A [PMID 19287073]; panobinostat [PMID 26272509]; paracetamol [PMID 26690555, 33387578]; parathion [PMID 22847954]; pentanal [PMID 26079696]; peptide [PMID 24055520]; perfluorooctanoic acid [PMID 27553991]; phenylmercury acetate [PMID 26272509]; phthalic acid [PMID 29513082]; progesterone [PMID 18497975]; propanal [PMID 26079696]; quercetin [PMID 20658310]; silicon dioxide [PMID 25895662]; sodium arsenite [PMID 11241755, 12016162, 17077188, 35364107]; sunitinib [PMID 31533062]; tamoxifen [PMID 16037384]; terbufos [PMID 22847954]; testosterone [PMID 15817916]; tetrachloromethane [PMID 11566570, 17032414].
IGF2 is affected by trichostatin A [PMID 24935251, 26272509]; triclosan [PMID 30510588]; valproic acid [PMID 24896083, 24935251, 26272509, 28001369, 29427782]; vorinostat [PMID 26272509]; wortmannin [PMID 24055520].
IGF2 is in a complex with IGF1R; IGF2R.